Probable ATP-dependent RNA helicase DHX34 (gene DHX34, UniProt Q14147, HMDBP11699, locus 19q13.3); also called DEAH box protein 34

Organism: Homo sapiens
EC: 3.6.4.13
Specific function: Probable ATP-binding RNA helicase.

Associated metabolites
Adenosine triphosphate; Water; ADP; Phosphate

Gene Ontology
Cellular component: intracellular
Molecular function: RNA binding; ATP-dependent helicase activity; zinc ion binding; ATP binding